Reaction: 1-Phosphatidyl-1D-myo-inositol 4-phosphate (homo sapiens, C18:1, C18:1) (MNXM146436) + ATP (MNXM3) = Phosphatidylinositol 4,5-bisphosphate (homo sapiens, C18:1, C18:1) (MNXM146604) + ADP (MNXM40333)
Not balanced or not checked.

The same reaction in each source database:
- BiGG: ADP C10H12N5O10P2 + H+ + Phosphatidylinositol 4,5-bisphosphate (homo sapiens, C18:1, C18:1) = ATP C10H12N5O13P3 + 1-Phosphatidyl-1D-myo-inositol 4-phosphate (homo sapiens, C18:1, C18:1)

Names: Phosphatidylinositol 4-phosphate 5-kinase (C18:1,C18:1)

Source identifiers: BiGG PI4P5K_18_1_18_3
MetaNetX MNXR102780
